EC 4.1.2.54: L-threo-3-deoxy-hexylosonate aldolase

Class: Lyases (EC 4.-.-.-) > Carbon-carbon lyases (EC 4.1.-.-) > Aldehyde-lyases (EC 4.1.2.-)
Reaction catalysed:
- 2-dehydro-3-deoxy-L-galactonate = L-glyceraldehyde + pyruvate
Rhea reactions: 2-dehydro-3-deoxy-L-galactonate = L-glyceraldehyde + pyruvate (RHEA:38107)
Comments:
- The enzyme takes part in a D-galacturonate degradation pathway in the fungi Aspergillus niger and Trichoderma reesei (Hypocrea jecorina).
Pathways recorded on its proteins:
- Carbohydrate acid metabolism (2)

Swiss-Prot proteins (2 in 2 organisms):
- Aspergillus niger: gaaC (A8DRH7)
- Trichoderma reesei (Filamentous fungus) (Hypocrea jecorina): lga1 (A6Y9S5)
